RHEA:59044: ginsenoside 20-O-glucosyltransferase

Enzyme classification: EC 2.4.1.363, ginsenoside 20-O-glucosyltransferase
Equation: dammarenediol-II + UDP-alpha-D-glucose = (20S)-20-O-(beta-D-glucosyl)-3-hydroxydammarene + UDP + H(+)
Left side:
- dammarenediol-II: CHEBI:62416; formula C30H52O2, charge 0; SMILES CC(C)=CCC[C@](C)(O)[C@H]1CC[C@]2(C)[C@@H]1CC[C@@H]1[C@@]3(C)CC[C@H](O)C(C)(C)[C@@H]3CC[C@]12C
- UDP-alpha-D-glucose [UDP-α-D-glucose(2−)]: CHEBI:58885; formula C15H22N2O17P2, charge -2; SMILES O=c1ccn([C@@H]2O[C@H](COP(=O)([O-])OP(=O)([O-])O[C@H]3O[C@H](CO)[C@@H](O)[C@H](O)[C@H]3O)[C@@H](O)[C@H]2O)c(=O)[nH]1
Right side:
- (20S)-20-O-(beta-D-glucosyl)-3-hydroxydammarene [(20S)-20-O-(β-D-glucosyl)-3-hydroxydammarene]: CHEBI:142484; formula C36H62O7, charge 0; SMILES CC(C)=CCC[C@](C)(O[C@@H]1O[C@H](CO)[C@@H](O)[C@H](O)[C@H]1O)[C@H]1CC[C@]2(C)[C@@H]1CC[C@@H]1[C@@]3(C)CC[C@H](O)C(C)(C)[C@@H]3CC[C@]12C
- UDP [UDP(3−)]: CHEBI:58223; formula C9H11N2O12P2, charge -3; SMILES O=c1ccn([C@@H]2O[C@H](COP(=O)([O-])OP(=O)([O-])[O-])[C@@H](O)[C@H]2O)c(=O)[nH]1
- H(+) [hydron]: CHEBI:15378; formula H, charge 1; SMILES [H+]
Reaction SMILES (left to right): [H][C@]12CC[C@]3([H])[C@@]([H])([C@@](C)(O)CCC=C(C)C)CC[C@@]3(C)[C@]1(C)CC[C@@]1([H])C(C)(C)[C@@H](O)CC[C@]21C.O=C1C=CN([C@@H]2O[C@H](COP(=O)([O-])OP(=O)([O-])O[C@H]3O[C@H](CO)[C@@H](O)[C@H](O)[C@H]3O)[C@@H](O)[C@H]2O)C(=O)N1>>[H][C@]12CC[C@]3([H])[C@@]([H])([C@](C)(CCC=C(C)C)O[C@@H]4O[C@H](CO)[C@@H](O)[C@H](O)[C@H]4O)CC[C@@]3(C)[C@]1(C)CC[C@@]1([H])C(C)(C)[C@@H](O)CC[C@]21C.O=C1C=CN([C@@H]2O[C@H](COP(=O)([O-])OP(=O)([O-])[O-])[C@@H](O)[C@H]2O)C(=O)N1.[H+]
Status: approved, chemically balanced.
Cross-references: MetaCyc RXN-19702

Enzymes curated in Swiss-Prot (1 proteins, 1 organisms):
- Panax ginseng (Korean ginseng): UGT1, UDP-glycosyltransferase 1 (A0A068J840; physiological direction left-to-right; experimental; PMID:24603359, PMID:26032089)

Literature: PMID:24603359, PMID:26032089
